Potential models for lncRNA-TARE at chromosome ends

Organism: Plasmodium falciparum 3D7
Source: Malaria Parasite Metabolic Pathways (MPMP)

Roles in the map and the genes that fill them:
- POLII (EC 2.7.7.6): PF3D7_0110400 (DNA-directed RNA polymerase II subunit RPB9, putative); PF3D7_0205500 (DNA-directed RNA polymerase II 16 kDa subunit, putative); PF3D7_0215700 (DNA-directed RNA polymerase II subunit RPB2); PF3D7_0318200 (DNA-directed RNA polymerase II subunit RPB1); PF3D7_0708100 (DNA-directed RNA polymerases I, II, and III subunit RPABC5, putative); PF3D7_0923000 (DNA-directed RNA polymerase II subunit RPB3); PF3D7_1027400 (DNA-directed RNA polymerase II subunit RPB7, putative); PF3D7_1213700 (DNA-directed RNA polymerases I, II, and III subunit RPABC3, putative); PF3D7_1304900 (DNA-directed RNA polymerase II subunit RPB11, putative); PF3D7_1364800 (DNA-directed RNA polymerases I, II, and III subunit RPABC1, putative); PF3D7_1404000 (DNA-directed RNA polymerase II subunit RPB4, putative)
- Sip2 (EC 3.5.1.98): PF3D7_1328800 (transcriptional regulatory protein sir2a); PF3D7_1451400 (transcriptional regulatory protein sir2b)

Category: Genetic Information Processing > Chromosome structure (Mitosis and Chromosome Separation)
